Pathway figure: Example of biosynthetic pathway for production of (A) 3′-SL, 6′-SL, and (B) 2′-FL
Paper: Recent advances in the science of human milk oligosaccharides. Tadasu Urashima, et al. BBA Adv. 2025;7(NA). PMC11847054, F5
Candidate Homo sapiens genes, from OCR of the figure and alias matching: GNPNAT1, MAN2C1, MAN2B1, GMDS, LCT

Caption: Example of biosynthetic pathway for production of (A) 3′-SL, 6′-SL, and (B) 2′-FL.HMOs are produced enzymatically inside the cell from externally added glucose and lactose. Nucleotide sugars such as CMP-Neu5Ac in (A) or GDP-Fuc in (B) are biosynthesized internally from glucose and glycosyltransferases transfer the sugar moiety of the nucleotide sugar to lactose. Produced 3′-SL, 6′-SL in (A), and 2′-FL in (B) are excreted from the cell to the fermentation medium through specific sugar transporters
